MNXR161383: Phospholipid: diacylglycerol acyltransferase (16:1(9Z)/16:1(9Z)/16:1(9Z))

Reaction: Phosphatidylethanolamine(18:1(9Z)/16:1(9Z)) (MNXM1093877) + 1,2-Diacyl-sn-glycerol (dihexadec-9-enoyl, n-C16:1) (MNXM3774) = Triacylglycerol (16:1(9Z)/16:1(9Z)/16:1(9Z)) (MNXM1094195) + 1-Oleoylglycerophosphoethanolamine (Delta 9) (MNXM9584)
Not balanced or not checked.
Compounds:
- Phosphatidylethanolamine(18:1(9Z)/16:1(9Z)) (MNXM1093877; biggM:pe1819Z1619Z)
- 1,2-Diacyl-sn-glycerol (dihexadec-9-enoyl, n-C16:1) (MNXM3774; biggM:12dgr161), C35H64O5, charge 0, SMILES CCCCCCC=CCCCCCCCC(=O)OCC(CO)OC(=O)CCCCCCCC=CCCCCCC
- Triacylglycerol (16:1(9Z)/16:1(9Z)/16:1(9Z)) (MNXM1094195; biggM:tag1619Z1619Z1619Z)
- 1-Oleoylglycerophosphoethanolamine (Delta 9) (MNXM9584; biggM:peole_hs), C23H46NO7P, charge 0, SMILES CCCCCCCC/C=C/CCCCCCCC(=O)OCC(O)COP(=O)(O)OCCN

The same reaction in each source database:
- BiGG PLDAGAT_HDE_HDE_HDE_PE_13_c (Phospholipid: diacylglycerol acyltransferase (16:1(9Z)/16:1(9Z)/16:1(9Z))): 1-Acyl-sn-glycero-3-phosphoethanolamine (n-C18:1) + Triacylglycerol (16:1(9Z)/16:1(9Z)/16:1(9Z)) = 1,2-Diacyl-sn-glycerol (dihexadec-9-enoyl, n-C16:1) + Phosphatidylethanolamine(18:1(9Z)/16:1(9Z))
